MNXR202714: reaction in the MetaNetX namespace

Reaction: UDP-N-acetyl-alpha-D-galactosamine (MNXM1100890) + a ganglioside GD1a (d18:1(4E)) (MNXM1105967) = UDP (MNXM1102128) + a ganglioside GalNAc-GD1a (d18:1(4E)) (MNXM43887)
Not balanced or not checked.
Compounds:
- UDP-N-acetyl-alpha-D-galactosamine (MNXM1100890; chebi:67138), C17H25N3O17P2, charge -2, SMILES CC(=O)N[C@H]1[C@@H](OP(=O)([O-])OP(=O)([O-])OC[C@H]2O[C@@H](N3C=CC(=O)NC3=O)[C@H](O)[C@@H]2O)O[C@H](CO)[C@H](O)[C@@H]1O
- a ganglioside GD1a (d18:1(4E)) (MNXM1105967; chebi:78445), C67H111N4O39*, charge -2, SMILES [*]C(=O)N[C@@H](CO[C@@H]1O[C@H](CO)[C@@H](O[C@@H]2O[C@H](CO)[C@H](O[C@@H]3O[C@H](CO)[C@H](O)[C@H](O[C@@H]4O[C@H](CO)[C@H](O)[C@H](O[C@]5(C(=O)[O-])C[C@H](O)[C@@H](NC(C)=O)[C@H]([C@H](O)[C@H](O)CO)O5)[C@H]4O)[C@H]3NC(C)=O)[C@H](O[C@]3(C(=O)[O-])C[C@H](O)[C@@H](NC(C)=O)[C@H]([C@H](O)[C@H](O)CO)O3)[C@H]2O)[C@H](O)[C@H]1O)[C@H](O)/C=C/CCCCCCCCCCCCC
- UDP (MNXM1102128; chebi:58223), C9H11N2O12P2, charge -3, SMILES O=C1C=CN([C@@H]2O[C@H](COP(=O)([O-])OP(=O)([O-])[O-])[C@@H](O)[C@H]2O)C(=O)N1
- a ganglioside GalNAc-GD1a (d18:1(4E)) (MNXM43887; chebi:141798), C75H124N5O44*, charge -2, SMILES [*]C(=O)N[C@@H](CO[C@@H]1O[C@H](CO)[C@@H](O[C@@H]2O[C@H](CO)[C@H](O[C@@H]3O[C@H](CO)[C@H](O)[C@H](O[C@@H]4O[C@H](CO)[C@H](O[C@@H]5O[C@H](CO)[C@H](O)[C@H](O)[C@H]5NC(C)=O)[C@H](O[C@]5(C(=O)[O-])C[C@H](O)[C@@H](NC(C)=O)[C@H]([C@H](O)[C@H](O)CO)O5)[C@H]4O)[C@H]3NC(C)=O)[C@H](O[C@]3(C(=O)[O-])C[C@H](O)[C@@H](NC(C)=O)[C@H]([C@H](O)[C@H](O)CO)O3)[C@H]2O)[C@H](O)[C@H]1O)[C@H](O)/C=C/CCCCCCCCCCCCC

The same reaction in each source database:
- Rhea 77687: a ganglioside GD1a (d18:1(4E)) + UDP-N-acetyl-alpha-D-galactosamine = a ganglioside GalNAc-GD1a (d18:1(4E)) + UDP + H(+)
